Osteochondroma Pathogenesis
Osteochondroma Pathogenesis. Sonia Arely Garcia, et al. Am J Pathol. 2021 Dec;191(12):2042-2051. PMC8647428, F1

Possible interactions of the retinoid pathway with bone morphogenetic protein, Hedgehog (HH), and WNT/β-catenin signaling. Retinol enters the cytoplasm and is converted into an active form: retinoic acid (RA). Cellular retinoic acid-binding protein (CRABP)-bound RA is translocated to the nucleus. On the nuclear binding of RA to retinoic acid receptors (RARs), conformational changes cause the ligand-binding domain to expose a binding site for coactivators. RARs and retinoic X receptors (RXRs) form heterodimeric complexes and bind to retinoic acid response elements (RAREs) located at the enhancer regions of RA target genes and initiate gene transcription. In the absence of ligands, the coactivators of RARs and RXRs are replaced by co-repressors, resulting in transcriptional repression of the target genes. RAR agonists inhibit phosphorylation of Smad1/5 and stimulate degradation of Smad1/5. RA stimulates gene expression of Shh and Ptch1 in chondrocytes and regulates Ihh gene expression negatively and positively in chondrocytes. RA stimulates gene expression of Wnt2b, Wnt4, Wnt5a, Wnt5b, Wnt14, Fzd8, and Lrp5 and 6 in mouse chondrocytes. Unliganded RAR-γ is associated with β-catenin and inhibits the β-catenin transcriptional activity in mouse chondrocytes. The figure was created with BioRender.com (BioRender, Toronto, ON, Canada).

Automatic matches of the figure's words to Homo sapiens gene names (unchecked): WNT2B, WNT4, SHH, PTCH1, LRP6, LRP5, FZD8, SMAD5, SMAD1, IHH, CTNNB1
Automatic matches of the figure's words to Mus musculus gene names (unchecked): Wnt2b, Wnt4, Shh, Ptch1, Wnt5a, Lrp6, Lrp5, Fzd8, Smad5, Smad1, Ihh, Ctnnb1
